DNA helicase (EC 3.6.4.12): catalytic mechanism

PcrA DNA helicase is a 3'-5' DNA helicase. It is a single-stranded DNA (ssDNA)-dependent ATPase that uses the free energy of ATP hydrolysis to unwind duplex DNA. PcrA is known to be essential in some species, such as Bacillus subtilis and Staphylococcus aureus, with roles in DNA repair and rolling circle replication. This annotation covers the ATPase activity of PcrA. The conformational changes brought about through ATP binding, hydrolysis and subsequent release allow PcrA to bind to DNA and unwind the helix. In particular a Glutamine residue that binds to the gamma phosphate of ATP is part of the motif III switch which bridges the ATPase domain and the DNA binding domain. So the binding of the gamma phosphate and its cleavage from the ATP in the ATPase domain can result in conformational changes in the DNA binding domain which enables PcrA to bind to DNA.
Reference protein: ATP-dependent DNA helicase PcrA, pcrA (P56255) of Geobacillus stearothermophilus (Bacillus stearothermophilus)
Reaction: ATP(4-) (CHEBI:30616) + water (CHEBI:15377) => ADP(3-) (CHEBI:456216) + hydron (CHEBI:15378) + hydrogenphosphate (CHEBI:43474)

Catalytic residues:
- Asp223 (Asp223 in PDB 1qhg chain A, CATH 3.40.50.300): electrostatic stabiliser
- Gln254 (Gln254 in PDB 1qhg chain A, CATH 3.40.50.300): electrostatic stabiliser
- Thr38 (Thr38 in PDB 1qhg chain A, CATH 3.40.50.300): metal ligand
- Lys37 (Lys37 in PDB 1qhg chain A, CATH 3.40.50.300): electrostatic stabiliser
- Glu224 (Glu224 in PDB 1qhg chain A, CATH 3.40.50.300): proton acceptor
- Arg610 (Arg610 in PDB 1qhg chain A, CATH 3.40.50.300): electrostatic stabiliser

Mechanism proposal 1 (rating 3 of 3): PcrA uses Glu 224 as a general base to deprotonate the water molecule that attacks the gamma phosphate of ATP. In addition, Lys 37,Arg 387, Arg 610, Gln 254 and an Mg2+ ion contact the triphosphate chain of ATP and stabilise negative charge in the transition state.
Step 1. A water molecule is activated for nucleophilic attack through deprotonation by Glu 224. The nucleophile then attacks the gamma phosphate resulting in the cleavage of the phosphoanhydride bond.
Chemical components: overall product formed, bimolecular nucleophilic substitution, native state of enzyme is not regenerated, overall reactant used, proton transfer
References: Crystal Structures of Complexes of PcrA DNA Helicase with a DNA Substrate Indicate an Inchworm Mechanism (PMID:10199404); DNA binding mediates conformational changes and metal ion coordination in the active site of PcrA helicase (PMID:10388562); doi:10.1016/S0968-0004(01)01907-7; doi:10.1093/nar/27.16.3310; doi:10.1016/S0959-440X(02)00298-1; Probing the ATP-induced conformational flexibility of the PcrA helicase protein using molecular dynamics simulation. (PMID:26860503)
